Text mining of the figure suggests these Homo sapiens genes: ADRA1A, UCP1, TFAM

Caption: AMPK signaling pathway in brown adipocyte thermogenesis. Cold stimuli are delivered to the hypothalamus through the skin and activate the AMP-activated protein kinase (AMPK) signaling pathway directly via BA surface adrenergic receptor α1A (ADRA1A) or indirectly by releasing norepinephrine (NE), which activates the signal AMPK pathway via the adrenergic receptor (β3-AR). AMPK activation by upstream multimers (Liver kinase B1 LKB1, Mouse protein-25 MO25, STRAD) induces the phosphorylation of peroxisome-proliferator-activated receptor gamma coactivator-1α (PGC-1α) in the nucleus, increasing UCP1 transcription and promoting thermogenesis. Upregulating AMPK directly activates intracellular PGC-1α, which induces UCP1 expression and enhances thermogenesis. AMPK activates nuclear respiratory factor 1 (Nrf-1) by inducing PGC-1α transcription, upregulates mitochondrial transcription factor A (TFAM) expression, and increases mitochondrial DNA transcription and replication. Glucose transporter 4 (GLUT4)
Paper: Thermogenesis and Energy Metabolism in Brown Adipose Tissue in Animals Experiencing Cold Stress. Xuekai Zhang, et al. Int J Mol Sci. 2025 Apr;26(7). PMC11989373, F2
Pathway figure: AMPK signaling pathway in brown adipocyte thermogenesis
